# ISGF3 complex

Organism: Homo sapiens
Source: CORUM
Cell line: HeLa cells
Purification: anti bait coimmunoprecipitation; molecular sieving; nucleic acid uv cross-linking assay
Reference: PMID 7537377

The ISGF3 complex binds to IFN stimulated response elements (ISRE) on the DNA to activate the transcription of interferon stimulated genes. IRF9 (p48) and Stat1:2 heterodimer do not associate stably in the absence of DNA (PMID: 8943351). Viruses have evolved several strategies to evade the immune system of the host. Adenovirus infection inhibits the formation of the ISGF3 complex, thereby preventing the expression of genes involved in the antiviral immune response (PMID: 1652751). A heterodimer of Stat2 and either Stat1alpha or Stat1beta plus p48 (IRF9) constitutes ISGF3 (PMID: 7537377).

Subunits (3):
- IRF9 (interferon regulatory factor 9): Interferon regulatory factor 9
- STAT2 (signal transducer and activator of transcription 2): Signal transducer and activator of transcription 2
- STAT1 (signal transducer and activator of transcription 1): Signal transducer and activator of transcription 1-alpha/beta

Synonyms: Interferon-stimulated gene factor 3 transcription complex; IRF9-STAT1-STAT2 complex
Functions: nucleus; inflammatory response; cell surface receptor signaling pathway via JAK-STAT; modulation by virus of host process; response to interferon-alpha; innate immune response; positive regulation of DNA-templated transcription; defense response to virus; cellular response to type I interferon
